Reaction: 1,4-Dithiothreitol + 5-Bromo-dUMP <-> dUMP + Oxidized dithiothreitol + Hydrobromic acid (SABIO-RK)

Escherichia coli: thymidylate synthase (EC 2.1.1.45).
  - 5-Bromo-dUMP + 1,4-Dithiothreitol => Oxidized dithiothreitol + dUMP + Hydrobromic acid; rate law Michaelis-Menten; recombinant; pH 7.5, 25 °C; Km(5-Bromo-dUMP) 9.7e-06 M, kcat 0.099 s^-1, concentration(5-Bromo-dUMP) 0 to 0.0002 M, kcat/Km(5-Bromo-dUMP) 1e+04 M^-1 s^-1, concentration(1,4-Dithiothreitol) 0.01 M, concentration(unknown compound) 3e-06 to 5e-06 M
Lactobacillus casei: thymidylate synthase (EC 2.1.1.45), thyA (P00469). Source: Replacement set mutagenesis of the four phosphate-binding arginine residues of thymidylate synthase (PMID 10964985).
  - 5-Bromo-dUMP + 1,4-Dithiothreitol => Oxidized dithiothreitol + Hydrobromic acid + dUMP; recombinant; pH 7.4, 25 °C; kcat 0.011 s^-1, concentration(1,4-Dithiothreitol) 0.01 M, concentration(unknown compound) 5e-06 to 1e-05 M, concentration(5-Bromo-dUMP) 0 to 0.00016 M, Km(5-Bromo-dUMP) 9e-06 M
  - 5-Bromo-dUMP + 1,4-Dithiothreitol => dUMP + Hydrobromic acid + Oxidized dithiothreitol; Km(5-Bromo-dUMP) 5.3e-06 M, concentration(5-Bromo-dUMP) 0 to 0.00016 M, concentration(1,4-Dithiothreitol) 0.01 M, kcat 0.007 s^-1, concentration(Enzyme) 5e-06 to 1e-05 M
  - 5-Bromo-dUMP + 1,4-Dithiothreitol => Oxidized dithiothreitol + dUMP + Hydrobromic acid; Km(5-Bromo-dUMP) 1.2e-05 M, concentration(5-Bromo-dUMP) 0 to 0.00016 M, concentration(1,4-Dithiothreitol) 0.01 M, concentration(Enzyme) 5e-06 to 1e-05 M, kcat 0.007 s^-1
  - 5-Bromo-dUMP + 1,4-Dithiothreitol => Oxidized dithiothreitol + Hydrobromic acid + dUMP; concentration(Enzyme) 5e-06 to 1e-05 M, concentration(1,4-Dithiothreitol) 0.01 M, kcat 0.007 s^-1, concentration(5-Bromo-dUMP) 0 to 0.00016 M, Km(5-Bromo-dUMP) 1.6e-05 M
  - 1,4-Dithiothreitol + 5-Bromo-dUMP => dUMP + Oxidized dithiothreitol + Hydrobromic acid; concentration(1,4-Dithiothreitol) 0.01 M, concentration(Enzyme) 5e-06 to 1e-05 M, concentration(5-Bromo-dUMP) 0 to 0.00016 M, kcat 0.009 s^-1, Km(5-Bromo-dUMP) 1.8e-05 M
  - 5-Bromo-dUMP + 1,4-Dithiothreitol => dUMP + Hydrobromic acid + Oxidized dithiothreitol; kcat 0.007 s^-1, concentration(5-Bromo-dUMP) 0 to 0.00016 M, Km(5-Bromo-dUMP) 3.8e-05 M, concentration(1,4-Dithiothreitol) 0.01 M, concentration(Enzyme) 5e-06 to 1e-05 M
  - 5-Bromo-dUMP + 1,4-Dithiothreitol => Hydrobromic acid + Oxidized dithiothreitol + dUMP; concentration(Enzyme) 5e-06 to 1e-05 M, concentration(1,4-Dithiothreitol) 0.01 M, kcat 0.011 s^-1, Km(5-Bromo-dUMP) 1.1e-05 M, concentration(5-Bromo-dUMP) 0 to 0.00016 M
  - 5-Bromo-dUMP + 1,4-Dithiothreitol => dUMP + Hydrobromic acid + Oxidized dithiothreitol; Km(5-Bromo-dUMP) 4.7e-06 M, concentration(Enzyme) 5e-06 to 1e-05 M, concentration(1,4-Dithiothreitol) 0.01 M, kcat 0.006 s^-1, concentration(5-Bromo-dUMP) 0 to 0.00016 M
  - 1,4-Dithiothreitol + 5-Bromo-dUMP => Oxidized dithiothreitol + dUMP + Hydrobromic acid; kcat 0.01 s^-1, concentration(5-Bromo-dUMP) 0 to 0.00016 M, Km(5-Bromo-dUMP) 1.1e-05 M, concentration(1,4-Dithiothreitol) 0.01 M, concentration(Enzyme) 5e-06 to 1e-05 M
  - 1,4-Dithiothreitol + 5-Bromo-dUMP => dUMP + Oxidized dithiothreitol + Hydrobromic acid; concentration(1,4-Dithiothreitol) 0.01 M, concentration(5-Bromo-dUMP) 0 to 0.00016 M, kcat 0.01 s^-1, concentration(Enzyme) 5e-06 to 1e-05 M, Km(5-Bromo-dUMP) 1.6e-05 M
  - 1,4-Dithiothreitol + 5-Bromo-dUMP => Hydrobromic acid + Oxidized dithiothreitol + dUMP; concentration(Enzyme) 5e-06 to 1e-05 M, concentration(5-Bromo-dUMP) 0 to 0.00016 M, kcat 0.007 s^-1, Km(5-Bromo-dUMP) 2.4e-05 M, concentration(1,4-Dithiothreitol) 0.01 M
  - 1,4-Dithiothreitol + 5-Bromo-dUMP => Oxidized dithiothreitol + dUMP + Hydrobromic acid; kcat 0.01 s^-1, Km(5-Bromo-dUMP) 1.9e-05 M, concentration(5-Bromo-dUMP) 0 to 0.00016 M, concentration(Enzyme) 5e-06 to 1e-05 M, concentration(1,4-Dithiothreitol) 0.01 M
  - 1,4-Dithiothreitol + 5-Bromo-dUMP => Hydrobromic acid + dUMP + Oxidized dithiothreitol; concentration(Enzyme) 5e-06 to 1e-05 M, kcat 0.0035 s^-1, concentration(1,4-Dithiothreitol) 0.01 M, concentration(5-Bromo-dUMP) 0 to 0.00016 M, Km(5-Bromo-dUMP) 9e-05 M
  - 5-Bromo-dUMP + 1,4-Dithiothreitol => Oxidized dithiothreitol + Hydrobromic acid + dUMP; kcat 0.003 s^-1, Km(5-Bromo-dUMP) 5.3e-05 M, concentration(1,4-Dithiothreitol) 0.01 M, concentration(5-Bromo-dUMP) 0 to 0.00016 M, concentration(Enzyme) 5e-06 to 1e-05 M
  - 5-Bromo-dUMP + 1,4-Dithiothreitol => Hydrobromic acid + Oxidized dithiothreitol + dUMP; concentration(Enzyme) 5e-06 to 1e-05 M, concentration(5-Bromo-dUMP) 0 to 0.00016 M, concentration(1,4-Dithiothreitol) 0.01 M, kcat 0 to 0.0002 s^-1
  - 1,4-Dithiothreitol + 5-Bromo-dUMP => Hydrobromic acid + Oxidized dithiothreitol + dUMP; concentration(1,4-Dithiothreitol) 0.01 M, concentration(5-Bromo-dUMP) 0 to 0.00016 M, concentration(Enzyme) 5e-06 to 1e-05 M, kcat 0 to 0.0004 s^-1
  - 5-Bromo-dUMP + 1,4-Dithiothreitol => Oxidized dithiothreitol + Hydrobromic acid + dUMP; concentration(1,4-Dithiothreitol) 0.01 M, concentration(Enzyme) 5e-06 to 1e-05 M, kcat 0.0006 s^-1, Km(5-Bromo-dUMP) 3.6e-05 M, concentration(5-Bromo-dUMP) 0 to 0.00016 M
  - 5-Bromo-dUMP + 1,4-Dithiothreitol => Oxidized dithiothreitol + Hydrobromic acid + dUMP; kcat 0.0009 s^-1, concentration(Enzyme) 5e-06 to 1e-05 M, concentration(5-Bromo-dUMP) 0 to 0.00016 M, Km(5-Bromo-dUMP) 7.4e-05 M, concentration(1,4-Dithiothreitol) 0.01 M
  - 5-Bromo-dUMP + 1,4-Dithiothreitol => Hydrobromic acid + Oxidized dithiothreitol + dUMP; concentration(Enzyme) 5e-06 to 1e-05 M, kcat 0.0029 s^-1, concentration(5-Bromo-dUMP) 0 to 0.00016 M, Km(5-Bromo-dUMP) 8.5e-05 M, concentration(1,4-Dithiothreitol) 0.01 M
  - 5-Bromo-dUMP + 1,4-Dithiothreitol => Hydrobromic acid + Oxidized dithiothreitol + dUMP; kcat 0.003 s^-1, concentration(5-Bromo-dUMP) 0 to 0.00016 M, concentration(1,4-Dithiothreitol) 0.01 M, Km(5-Bromo-dUMP) 6.1e-05 M, concentration(Enzyme) 5e-06 to 1e-05 M
  - 1,4-Dithiothreitol + 5-Bromo-dUMP => dUMP + Oxidized dithiothreitol + Hydrobromic acid; concentration(Enzyme) 5e-06 to 1e-05 M, concentration(1,4-Dithiothreitol) 0.01 M, concentration(5-Bromo-dUMP) 0 to 0.00016 M, kcat 0.001 s^-1, Km(5-Bromo-dUMP) 2.2e-05 M
  - 5-Bromo-dUMP + 1,4-Dithiothreitol => dUMP + Hydrobromic acid + Oxidized dithiothreitol; concentration(5-Bromo-dUMP) 0 to 0.00016 M, Km(5-Bromo-dUMP) 4.9e-05 M, concentration(Enzyme) 5e-06 to 1e-05 M, concentration(1,4-Dithiothreitol) 0.01 M, kcat 0.0022 s^-1
  - 1,4-Dithiothreitol + 5-Bromo-dUMP => dUMP + Oxidized dithiothreitol + Hydrobromic acid; kcat 0.0047 s^-1, concentration(1,4-Dithiothreitol) 0.01 M, Km(5-Bromo-dUMP) 3.4e-05 M, concentration(Enzyme) 5e-06 to 1e-05 M, concentration(5-Bromo-dUMP) 0 to 0.00016 M
  - 1,4-Dithiothreitol + 5-Bromo-dUMP => Oxidized dithiothreitol + dUMP + Hydrobromic acid; Km(5-Bromo-dUMP) 2.8e-05 M, kcat 0.0015 s^-1, concentration(5-Bromo-dUMP) 0 to 0.00016 M, concentration(1,4-Dithiothreitol) 0.01 M, concentration(Enzyme) 5e-06 to 1e-05 M
  - 5-Bromo-dUMP + 1,4-Dithiothreitol => Oxidized dithiothreitol + dUMP + Hydrobromic acid; concentration(5-Bromo-dUMP) 0 to 0.00016 M, kcat 0.0016 s^-1, Km(5-Bromo-dUMP) 2.1e-05 M, concentration(1,4-Dithiothreitol) 0.01 M, concentration(Enzyme) 5e-06 to 1e-05 M
  - 5-Bromo-dUMP + 1,4-Dithiothreitol => dUMP + Oxidized dithiothreitol + Hydrobromic acid; Km(5-Bromo-dUMP) 3.5e-05 M, kcat 0.0013 s^-1, concentration(Enzyme) 5e-06 to 1e-05 M, concentration(1,4-Dithiothreitol) 0.01 M, concentration(5-Bromo-dUMP) 0 to 0.00016 M
  - 1,4-Dithiothreitol + 5-Bromo-dUMP => Hydrobromic acid + dUMP + Oxidized dithiothreitol; kcat 0.0019 s^-1, concentration(1,4-Dithiothreitol) 0.01 M, concentration(5-Bromo-dUMP) 0 to 0.00016 M, Km(5-Bromo-dUMP) 4.2e-05 M, concentration(Enzyme) 5e-06 to 1e-05 M